# 2-Hydroxy-3-[N-[4-[methyl-[2-(4-methylpiperazin-1-yl)acetyl]amino]phenyl]-C-phenylcarbonimidoyl]-1H-indole-6-carboxylic acid
Type: chemical
Organism: Homo sapiens
Identifier: CID:135461425

Targets:
2-Hydroxy-3-[N-[4-[methyl-[2-(4-methylpiperazin-1-yl)acetyl]amino]phenyl]-C-phenylcarbonimidoyl]-1H-indole-6-carboxylic acid (chemical) down-regulates the activity of FGFR1 by chemical inhibition. PMID 22037378
2-Hydroxy-3-[N-[4-[methyl-[2-(4-methylpiperazin-1-yl)acetyl]amino]phenyl]-C-phenylcarbonimidoyl]-1H-indole-6-carboxylic acid (chemical) down-regulates the activity of FGFR2 by chemical inhibition. PMID 22037378
2-Hydroxy-3-[N-[4-[methyl-[2-(4-methylpiperazin-1-yl)acetyl]amino]phenyl]-C-phenylcarbonimidoyl]-1H-indole-6-carboxylic acid (chemical) down-regulates the activity of FGFR3 by chemical inhibition. PMID 22037378
2-Hydroxy-3-[N-[4-[methyl-[2-(4-methylpiperazin-1-yl)acetyl]amino]phenyl]-C-phenylcarbonimidoyl]-1H-indole-6-carboxylic acid (chemical) down-regulates the activity of KDR by chemical inhibition. PMID 22037378
2-Hydroxy-3-[N-[4-[methyl-[2-(4-methylpiperazin-1-yl)acetyl]amino]phenyl]-C-phenylcarbonimidoyl]-1H-indole-6-carboxylic acid (chemical) down-regulates the activity of PDGFRA by chemical inhibition. PMID 22037378
2-Hydroxy-3-[N-[4-[methyl-[2-(4-methylpiperazin-1-yl)acetyl]amino]phenyl]-C-phenylcarbonimidoyl]-1H-indole-6-carboxylic acid (chemical) down-regulates the activity of PDGFRB by chemical inhibition. PMID 22037378